Curated chemical-gene interactions, Comparative Toxicogenomics Database
Organism: Sus scrofa

Interactions in context:
- the compound inhibits the reaction [Quinuclidinyl Benzilate binds to CHRM4 protein] (PMID 8744975)

Compound: Tropicamide (MeSH D014331)
